Pathway figure: Intricate signaling pathways and functional networks of miR-23 in tumor cell biology
Paper: Recent advances of miR-23 in human diseases and growth development. Xu Qian, et al. Noncoding RNA Res. 2025 Apr;11(NA). PMC11787465, F4
Possible Homo sapiens genes, matched automatically to the figure's text: CCL22, PTEN, PCDH17, RUNX2, NDUFA13, MSMO1, FAS, HIC1, GLS, VDR, CDH13, KEAP1, MALAT1, CXCL12

Caption: The intricate signaling pathways and functional networks of miR-23 in tumor cell biology. miR-23a and miR-23b regulate various genes and pathways that affect tumor development and progression. Key pathways depicted include the p65/miR-23a/CCL22 axis, the PTEN/PI3K/Akt signaling pathway, the Wnt/β-catenin signaling pathway, and mitochondrial dysfunction mediated by GLS. The isoforms of miR-23 displayed different expression patterns in HCC, OC and lymphoma cells, but can all affect tumor growth. miR-23a undertake more roles in promotes tumor growth through multiple mechanisms, including its regulation of tumor proliferation and metastasis, cell cycle progression, and microvascular proliferation. The diagram also highlights the involvement of lncRNAs, such as LINC00909 Malat1 and MEG3, in modulating miR-23a/23b function and tumor behavior. Moreover, the interactions between miR-23a/23b and genes like NF-κB, β-catenin, p16/CDH13, and KEAP1 suggest their importance in tumor cell proliferation, invasion, and drug resistance. This figure was drawn by Figdraw (https://www.figdraw.com)
